Valine metabolism in Acetobacter tropicalis
Subsystem of Ankrah2021 - Genome scale metabolic model of Drosophila gut microbe Acetobacter tropicalis (BioModels MODEL2002040004), a genome-scale metabolic model of Acetobacter tropicalis. It holds 2 reactions and 1 gene.

reaction | equation | compartment | EC | gene rule | PMID
3HBCOAHL: 3-hydroxyisobutyryl-CoA hydrolase | (S)-3-Hydroxyisobutyryl-CoA + H2O -> 3-Hydroxy-2-methylpropanoate + CoA + H+ | cytoplasm | 3.1.2.4 | AtDm6_0566 | -
3HPCOAHYD: 3-hydroxyisobutyryl-CoA hydrolase | 3-Hydroxypropanoate + CoA + H+ -> 3-Hydroxypropionyl-CoA + H2O | cytoplasm | 3.1.2.4 | AtDm6_0566 | -